# Colubrin
KEGG compound C08936

Properties
* Formula: C48H76O18
* Exact mass: 940.5032
* Mol weight: 941.10

Classification
* Phytochemical compounds > Terpenoids > Triterpenoids (C30) > Others

Cross-references
* CAS: 87834-09-1
* PubChem: 11128
* KNApSAcK: C00003510
* NIKKAJI: J2.767.410K
